CTDSPL2 (Homo sapiens): relations recorded in PhosphoSitePlus

CTDSPL2 has its phosphorylation controlled by CDK1 [PMID 18669648, 18691976, 19651622, 19664995, 19690332, 20068231 and 22 more].